SynGO synapse annotation of Hspa8
Organism: Rattus norvegicus
Type: Gene Ontology causal activity model
Rationale: Fig.6: "Overexpression of Hsc70 decreases gephyrin clustering at synapses" - "We found that overexpressed VeHsc70 significantly decreased the intensity of gephyrin clusters compared with control neurons transfected with EGFP " Fig.7: "Hsc70 inhibition induces gephyrin clustering at synapses" - "CA treatment increased the fluorescence intensity of gephyrin clusters by 27 ± 5% compared with that measured in parallel control experiments". Experimental description: - "Adult homozygous knock-in mice were deeply anesthetized..." - "The Venus-tagged version of Hsc70 was obtained by fusing rat Hsc70 to the Venus-yellow fluorescent protein (YFP)"

Annotated activities:
1. activity of Hspa8 [cell-based assay, confocal microscopy, over expression analysis, pharmacological assay: PMID 21209184]
   part of: maintenance of postsynaptic specialization structure (occurs in glycinergic synapse (part of spinal cord)) [PMID 21209184]

Gene products: Hspa8